Left side:
- (2S)-butan-2-ol: CHEBI:45475; formula C4H10O, charge 0
- NAD(+) [NAD(1−)]: CHEBI:57540; formula C21H26N7O14P2, charge -1; SMILES NC(=O)c1ccc[n+]([C@@H]2O[C@H](COP(=O)([O-])OP(=O)([O-])OC[C@H]3O[C@@H](n4cnc5c(N)ncnc54)[C@H](O)[C@@H]3O)[C@@H](O)[C@H]2O)c1
Right side:
- butan-2-one: CHEBI:28398; formula C4H8O, charge 0; SMILES CCC(C)=O
- NADH [NADH(2−)]: CHEBI:57945; formula C21H27N7O14P2, charge -2; SMILES NC(=O)C1=CN([C@@H]2O[C@H](COP(=O)([O-])OP(=O)([O-])OC[C@H]3O[C@@H](n4cnc5c(N)ncnc54)[C@H](O)[C@@H]3O)[C@@H](O)[C@H]2O)C=CC1
- H(+) [hydron]: CHEBI:15378; formula H, charge 1; SMILES [H+]
Status: approved, chemically balanced.

Literature: PMID:1618764, PMID:2738060

These participants make up RHEA:88155: (2S)-butan-2-ol + NAD(+) = butan-2-one + NADH + H(+)
Specific form of: a secondary alcohol + NAD(+) = a ketone + NADH + H(+) (RHEA:10740)
